CTHRC1 modulating collagen deposition and vascular repair following injury through the TGFB signaling pathway
The Role of Collagen Triple Helix Repeat-Containing 1 Protein (CTHRC1) in Rheumatoid Arthritis. Askhat Myngbay, et al. Int J Mol Sci. 2021 Mar;22(5):2426. PMC7957534, Figure 2

Model for CTHRC1 modulating collagen deposition and vascular repair following injury through the TGF-β signaling pathway. TGF-β is known to stimulate collagen deposition in various cell types by activating receptor-associated SMAD proteins (SMAD2 and SMAD3). Activated SMAD2 and SMAD3 oligomerize with SMAD4. The complex then translocates into the nucleus, where it regulates the expression of TGF-β-responsive genes, including genes encoding collagen I and III, and CTHRC1. Elevated levels of CTHRC1 eventually lead to attenuation of TGF-β signaling by inhibiting SMAD2/3 phosphorylation [], possibly leading to SMAD2/3 degradation []. Created with BioRender.com.

Text mining of the figure suggests these Homo sapiens genes: SMAD2, SMAD3, SMAD7, SMURF2, SMAD4, CTHRC1
